RHEA:26031: biflaviolin synthase

Enzyme classification: EC 1.14.19.69, biflaviolin synthase
Equation: 2 flaviolin + 2 reduced [2Fe-2S]-[ferredoxin] + O2 + H(+) = 3,3'-biflaviolin + 2 oxidized [2Fe-2S]-[ferredoxin] + 2 H2O
Left side:
- 2 x flaviolin [flaviolin-2-olate]: CHEBI:58696; formula C10H5O5, charge -1; SMILES O=C1C([O-])=CC(=O)c2c(O)cc(O)cc21
- 2 x reduced [2Fe-2S]-[ferredoxin]: GENERIC:10001; reactive part [2Fe-2S](1+) (CHEBI:33738)
- O2 [dioxygen]: CHEBI:15379; formula O2, charge 0; SMILES O=O
- H(+) [hydron]: CHEBI:15378; formula H, charge 1; SMILES [H+]
Right side:
- 3,3'-biflaviolin [3,3'-biflaviolin(3−)]: CHEBI:77877; formula C20H7O10, charge -3; SMILES O=C1C([O-])=C(C2=C([O-])C(=O)c3cc(O)cc(O)c3C2=O)C(=O)c2c(O)cc([O-])cc21
- 2 x oxidized [2Fe-2S]-[ferredoxin]: GENERIC:10000; reactive part [2Fe-2S](2+) (CHEBI:33737)
- 2 x H2O [water]: CHEBI:15377; formula H2O, charge 0; SMILES O
Reaction SMILES (left to right): O=C1C=C([O-])C(=O)C2=C1C(O)=CC(O)=C2.O=C1C=C([O-])C(=O)C2=C1C(O)=CC(O)=C2.S1[Fe]S[Fe+]1.S1[Fe]S[Fe+]1.O=O.[H+]>>O=C1C2=CC(O)=CC(O)=C2C(=O)C(/C2=C(\[O-])C(=O)C3=C(C2=O)C(O)=CC([O-])=C3)=C1[O-].S1[Fe+]S[Fe+]1.S1[Fe+]S[Fe+]1.[H]O[H].[H]O[H]
Status: approved, chemically balanced.
Cross-references: MetaCyc RXN-9932; KEGG R08912

Enzymes curated in Swiss-Prot (2 proteins, 1 organisms):
- Streptomyces coelicolor (strain ATCC BAA-471 / A3(2) / M145): cyp158a2, Biflaviolin synthase CYP158A2 (Q9FCA6; experimental; PMID:15659395, PMID:16239228, PMID:22203090); cyp158a1, Biflaviolin synthase CYP158A1 (Q9KZF5; experimental; PMID:17614370, PMID:22203090)

Literature: PMID:16239228, PMID:15659395, PMID:17614370
